# tRNA (cytosine40_48-C5)-methyltransferase
KEGG ortholog K22901
Symbol: trm4
EC: 2.1.1.-

[Functional classification]
* KEGG Orthology (KO) > Brite Hierarchies > Protein families: genetic information processing > Transfer RNA biogenesis
* Transfer RNA biogenesis > Prokaryotic type > tRNA modification factors > Methyltransferases

[Cross-references]
* COG: COG0144
* GO: 0016428

[References]
* Kuratani M et al. Crystal structure of Methanocaldococcus jannaschii Trm4 complexed with sinefungin. J Mol Biol 401:323-33 (2010) PMID:20600111
